C19orf12: innate immunity interactions
Curated in InnateDB. Organism: Homo sapiens.

- IKBKG interacts with C19orf12 (physical association). protein array, PMID 20098747